MNXR185066: reaction in the MetaNetX namespace

Reaction: 2 NAD(P) + CPD-10414 = 2 NAD(P)H + a 4-H-anthocyanidin with a 3-hydroxy group
Not balanced or not checked.

The same reaction in each source database:
- ModelSEED rxn43292: CPD-10414 + 2 NAD-P-OR-NOP = 2 H+ + 2 NADH-P-OR-NOP + 3-OH-Anthocyanidins
